A drug group

## Class
- Cardiovascular agent
- DG01575  Calcium channel blocker
- DG01496  Calcium channel L type blocker
- DG01573  Calcium channel T type blocker
- DG03231  Antihypertensive
- DG01928  Dihydropyridine calcium channel blocker

This drug group is Efonidipine.
KEGG drug group DG01382

## Members
- D07886  Efonidipine (INN)
- D01604  Efonidipine hydrochloride ethanolate (JAN)  <JP>
